Pathway figure: Crosstalks between EPCR, PAR-1, S1P1, and Tie2
Paper: Thrombin Up-regulates the Angiopoietin/Tie2 Axis: EPCR occupancy prevents the thrombin mobilization of angiopoietin2 and P-selectin from Weibel-Palade bodies. Jong-Sup Bae, et al. J Thromb Haemost. ;8(5):1107-1115. PMC2891946, F7
Text mining of the figure suggests these Homo sapiens genes: TH, PC, CAV1, RHOA, RAC1
Text mining of the figure suggests these Mus musculus genes: Th, pc, Rhoa, Rac1, Ang2

Caption: Hypothetical model of crosstalks between EPCR, PAR-1, S1P1, and Tie2. EPCR is associated with caveolin-1 (Cav-1) in lipid-rafts of endothelial cells when the receptor is not occupied by Gla-domain of protein C/APC. Thrombin cleavage of PAR-1 elicits disruptive responses through signaling via Gq and/or G12/13, thereby activating the NF-κB pathway. However, the occupancy of EPCR by protein C (PC) results in the dissociation of EPCR from caveolin-1, thereby switching the specificity of PAR-1 signaling by coupling it to the Gi-protein and/or transactivation of the Gi-protein coupled receptor, S1P1, and mediating the phosphorylation of the receptor by the PI3K/Akt pathway. The EPCR-dependent PAR-1 cleavage by thrombin also increases the expression levels of Ang1 and Tie2, thus initiating/amplifying the PI3K/Akt-dependent protective pathway through the Ang1-mediated phosphorylation of Tie2.
